MNXR199945: reaction in the MetaNetX namespace

Reaction: a L-2,3-diaminopropanoyl-[SulM L-2,3-diaminopropanoate-carrier protein domain] (MNXM1562592) + a D-glutamyl-gamma-D-alanyl-[SulM alanyl-carrier protein domain] (MNXM1562887) = a D-glutamyl-gamma-D-alanyl-L-2,3-diaminopropanoyl-[SulM L-2,3-diaminopropanoate-carrier protein domain] (MNXM1562842) + a [SulM alanyl-carrier protein domain] (MNXM1563139) + H(+) (MNXM1)
Mass and charge balanced.
Compounds:
- a L-2,3-diaminopropanoyl-[SulM L-2,3-diaminopropanoate-carrier protein domain] (MNXM1562592; metacycM:2-3-DAP-SulM), C17H33N5O9PS*2, charge 1, SMILES [*]N[C@@H](COP(=O)([O-])OCC(C)(C)[C@@H](O)C(=O)NCCC(=O)NCCSC(=O)[C@@H]([NH3+])C[NH3+])C([*])=O
- a D-glutamyl-gamma-D-alanyl-[SulM alanyl-carrier protein domain] (MNXM1562887; metacycM:Gamma-D-glutamyl-L-alanyl-SulM), C22H37N5O12PS*2, charge -1, SMILES [*]N[C@@H](COP(=O)([O-])OCC(C)(C)[C@@H](O)C(=O)NCCC(=O)NCCSC(=O)[C@@H](C)NC(=O)CC[C@@H]([NH3+])C(=O)[O-])C([*])=O
- a D-glutamyl-gamma-D-alanyl-L-2,3-diaminopropanoyl-[SulM L-2,3-diaminopropanoate-carrier protein domain] (MNXM1562842; metacycM:D-Glu-gamma-L-Ala-DAP-SulM), C25H44N7O13PS*2, charge 0, SMILES [*]N[C@@H](COP(=O)([O-])OCC(C)(C)[C@@H](O)C(=O)NCCC(=O)NCCSC(=O)[C@H](C[NH3+])NC(=O)[C@@H](C)NC(=O)CC[C@@H]([NH3+])C(=O)[O-])C([*])=O
- a [SulM alanyl-carrier protein domain] (MNXM1563139; metacycM:SulM-NRPS-L-Ala-Domain), C14H25N3O8PS*2, charge -1, SMILES [*]N[C@@H](COP(=O)([O-])OCC(C)(C)[C@@H](O)C(=O)NCCC(=O)NCCS)C([*])=O
- H(+) (MNXM1; mnx:PROTON), H, charge 1, SMILES [H+]

The same reaction in each source database:
- MetaCyc RXN-23287: a D-glutamyl-gamma-D-alanyl-[SulM alanyl-carrier protein domain] + a L-2,3-diaminopropanoyl-[SulM L-2,3-diaminopropanoate-carrier protein domain] => a D-glutamyl-gamma-D-alanyl-L-2,3-diaminopropanoyl-[SulM L-2,3-diaminopropanoate-carrier protein domain] + a [SulM alanyl-carrier protein domain] + H+
